A lipid-related gene of Homo sapiens (LIPID MAPS Proteome Database).

Summary: This gene encodes a transmembrane proteolipid protein that is the predominant myelin protein present in the central nervous system. It may play a role in the compaction, stabilization, and maintenance of myelin sheaths, as well as in oligodendrocyte development and axonal survival. Mutations in this gene cause X-linked Pelizaeus-Merzbacher disease and spastic paraplegia type 2. Alternatively spliced transcript variants encoding distinct isoforms or having different 5' UTRs, have been identified for this gene. [provided by RefSeq, Jul 2008]
Disease: Leukodystrophy, hypomyelinating, 1 (HLD1) [MIM:312080]: A X-linked recessive disorder of the central nervous system in which myelin is not formed properly. Clinically characterized by nystagmus, spastic quadriplegia, ataxia, and developmental delay. {ECO:0000269 PubMed:10417279, ECO:0000269 PubMed:10425042, ECO:0000269 PubMed:11093273, ECO:0000269 PubMed:11786921, ECO:0000269 PubMed:1376966, ECO:0000269 PubMed:1384324, ECO:0000269 PubMed:15712223, ECO:0000269 PubMed:1707231, ECO:0000269 PubMed:1708672, ECO:0000269 PubMed:1715570, ECO:0000269 PubMed:2479017, ECO:0000269 PubMed:2480601, ECO:0000269 PubMed:2773936, ECO:0000269 PubMed:7531827, ECO:0000269 PubMed:7539213, ECO:0000269 PubMed:7541731, ECO:0000269 PubMed:7573159, ECO:0000269 PubMed:7679906, ECO:0000269 PubMed:7683951, ECO:0000269 PubMed:7684886, ECO:0000269 PubMed:8037216, ECO:0000269 PubMed:8909455, ECO:0000269 PubMed:9008538, ECO:0000269 PubMed:9143933, ECO:0000269 PubMed:9482656, ECO:0000269 PubMed:9633722, ECO:0000269 PubMed:9747038, ECO:0000269 PubMed:9788732, ECO:0000269 PubMed:9894878, ECO:0000269 PubMed:9934976}. Note=The disease is caused by mutations affecting the gene represented in this entry.
Disease: Spastic paraplegia 2, X-linked (SPG2) [MIM:312920]: A form of spastic paraplegia, a neurodegenerative disorder characterized by a slow, gradual, progressive weakness and spasticity of the lower limbs. Rate of progression and the severity of symptoms are quite variable. Initial symptoms may include difficulty with balance, weakness and stiffness in the legs, muscle spasms, and dragging the toes when walking. In some forms of the disorder, bladder symptoms (such as incontinence) may appear, or the weakness and stiffness may spread to other parts of the body. SPG2 is characterized by spastic gait and hyperreflexia. In some patients, complicating features include nystagmus, dysarthria, sensory disturbance, mental retardation, optic atrophy. {ECO:0000269 PubMed:10319897, ECO:0000269 PubMed:11093273, ECO:0000269 PubMed:15450775, ECO:0000269 PubMed:17438221, ECO:0000269 PubMed:24103481, ECO:0000269 PubMed:7522741, ECO:0000269 PubMed:8012387, ECO:0000269 PubMed:8780101, ECO:0000269 PubMed:8956049, ECO:0000269 PubMed:9489796}. Note=The disease is caused by mutations affecting the gene represented in this entry.
Function: This is the major myelin protein from the central nervous system. It plays an important role in the formation or maintenance of the multilamellar structure of myelin.
Similarity: Belongs to the myelin proteolipid protein family
Subcellular Location: Cell membrane ; Multi-pass membrane protein Myelin membrane Note=Colocalizes with SIRT2 in internodal regions, at paranodal axoglial junction and Schmidt-Lanterman incisures of myelin sheat
GO function: structural constituent of myelin sheath (IEA); structural molecule activity (TAS)
GO process: astrocyte development (IEA); axon development (IEA); axon ensheathment (TAS); cell death (IEA); cell maturation (IEA); central nervous system myelination (IEA); inflammatory response (IEA); integrin-mediated signaling pathway (IEA); long-chain fatty acid biosynthetic process (IEA); positive regulation of gene expression (IEA); substantia nigra development (IEP); synaptic transmission (TAS)
GO component: integral component of membrane (IEA); myelin sheath (IEA); plasma membrane (IDA)
Domains: Myelin proteolipid protein PLP; Myelin proteolipid protein PLP, conserved site

The entry described above is PLP1, proteolipid protein 1 (Homo sapiens).